Relations of Homo sapiens GATA6 in Comparative Toxicogenomics Database, through Pathway Commons
Pathway Commons computed the links between genes from records about chemicals. Many just mean that two genes share a chemical or a treatment in the cited papers.

GATA6 controls expression of ALOX15 [PMID 11861401]; CHRNA7 [PMID 24089524].
GATA6 has its expression controlled by BMP4 [PMID 34480604]; EGF [PMID 34480604]; FGF1 [PMID 34480604]; FGF2 [PMID 34480604]; FGF9 [PMID 34480604]; HGF [PMID 34480604]; INHBA [PMID 34480604]; NOG [PMID 27188386]; WNT3A [PMID 34480604].
GATA6 has its state changed by AQP7 [PMID 11972053, 32406909]; AQP9 [PMID 11972053, 19341753, 32406909]; AS3MT [PMID 28537708, 32406909]; CTSL [PMID 23968587, 32406909]; CYP2A6 [PMID 24089524]; GSTO1 [PMID 16930657, 32406909]; PNP [PMID 12928150, 19248796, 32406909]; SLCO1B1 [PMID 16479312, 32406909].
GATA6 is affected by 17beta-estradiol [PMID 31614463]; 2,3,7,8-tetrachlorodibenzodioxine [PMID 20106945, 21632981, 24058054]; 3,3',4,4',5-pentachlorobiphenyl [PMID 19692669]; 4,4'-sulfonyldiphenol [PMID 31601247]; 6-propyl-2-thiouracil [PMID 36942326]; 8'-apo-beta,psi-caroten-8'-al [PMID 17034753]; 9-cis-retinoic acid [PMID 17034753]; CGP 52608 [PMID 28238834]; CHIR 99021 [PMID 31711903, 34480604]; L-ascorbic acid [PMID 34480604]; L-ascorbic acid 2-phosphate [PMID 34480604]; N(alpha)-methyl-L-tryptophan [PMID 31054353]; NS-398 [PMID 11861401]; Nicotine [PMID 24089524]; S-(1,2-dichlorovinyl)-L-cysteine [PMID 35811015]; Silver [PMID 27131904, 28959546]; XAV939 [PMID 34480604]; Zinc deficiency [PMID 18593933]; aflatoxin B1 [PMID 20106945, 27153756]; all-trans-4-oxoretinoic acid [PMID 17034753]; all-trans-4-oxoretinol [PMID 17034753]; all-trans-retinoic acid [PMID 16236135, 16604517, 16788091, 17034753, 17138961, 20488242 and 4 more]; all-trans-retinol [PMID 17034753]; aristolochic acid A [PMID 33212167]; arotinoid acid [PMID 34480604].
GATA6 is affected by arsenite(3-) [PMID 23974009, 32406909]; benzo[a]pyrene [PMID 21632981, 26238291, 30659931]; beta-carotene [PMID 17034753]; bisphenol A [PMID 31601247]; cadmium dichloride [PMID 12634122]; cisplatin [PMID 27392435]; cobalt dichloride [PMID 19320972, 19376846]; cortisol [PMID 34480604]; crocidolite asbestos [PMID 18687144]; cyclosporin A [PMID 21632981, 25562108]; diazinon [PMID 22964155]; dichromium trioxide [PMID 12634122]; dimethyl sulfoxide [PMID 22105179]; dimethylarsinous acid [PMID 16507463]; divanadium pentaoxide [PMID 17459161]; dorsomorphin [PMID 27188386]; formaldehyde [PMID 20655997]; fulvestrant [PMID 31601247]; indometacin [PMID 16984733]; lead diacetate [PMID 12634122]; lead(0) [PMID 37467947]; lipopolysaccharide [PMID 35811015]; menadione [PMID 20044591]; mercury dibromide [PMID 26272509, 27188386]; methylarsonous acid [PMID 16507463].
GATA6 is affected by methylmercury chloride [PMID 23179753]; monocrotaline [PMID 36942326]; nickel atom [PMID 24768652, 25583101]; nickel dichloride [PMID 17312168]; panobinostat [PMID 27188386]; paracetamol [PMID 26690555, 33387578]; phenobarbital [PMID 19159669]; phenylmercury acetate [PMID 26272509, 27188386]; progesterone [PMID 21540246]; quercetin [PMID 21632981]; quinolin-8-ol [PMID 21632981]; silicon dioxide [PMID 25895662]; sodium arsenite [PMID 12634122, 16507463]; sulindac sulfone [PMID 11861401]; sunitinib [PMID 31533062]; tert-butyl hydroperoxide [PMID 15336504]; testosterone [PMID 33359661]; valproic acid [PMID 24383497, 25979313, 26272509, 27188386, 28001369].
GATA6 is in a complex with CHRNA7; G3BP1; GATA4; RORA; SP1.